Automatic matches of the figure's words to Homo sapiens gene names (unchecked): CAT, KEAP1, ATF4, NLRP3
Automatic matches of the figure's words to Mus musculus gene names (unchecked): 106821731, Cat, Pd, Keap1, Atf4, oh, Nlrp3

Caption: Mechanisms of quercetin on attenuating Parkinson’s disease (PD). Quercetin is a potential therapeutic strategy for PD by targeting SIRT1. Developing therapies have shown that SIRT1/Nrf2/HO-1 mediated oxidative stress, SIRT1/NF-κB/NLRP3 pathway ameliorates neuroinflammation SIRT1-mediated PKD1/CREB phosphorylation and BDNF gene expression, regulates mitochondrial disorders in dopaminergic neurons and SIRT1-PINK1-Parkin mediated mitochondrial autophagy in the astrocytes to maintain mitochondrial function. ROS, reactive oxygen species; 5-HT, 5-hydroxytryptamine; CAT, catalase; GSH-Px, glutathione peroxidase; TNF, tumor necrosis factor; NLRP3, NOD-like receptor protein 3; IL-1β, interleukin-1 β; CREB, cAMP response element binding protein; MDA, malondialdehyde; BDNF, brain-derived neurotrophic factor; and GFAP, glial fibrillary acidic protein.
Paper: Therapeutic application of quercetin in aging-related diseases: SIRT1 as a potential mechanism. Zhifu Cui, et al. Front Immunol. 2022;13:943321. PMC9355713, F3
Pathway figure: Therapeutic application of quercetin in aging-related diseases: SIRT1 as a potential mechanism
